Reaction: NAD+ + Xylitol 5-phosphate <-> NADH + H+ + D-Xylulose 5-phosphate (SABIO-RK)

Lactobacillus casei: With NAD(+) or NADP(+) as acceptor (EC 1.1.1). Source: Purification and characterization of ribitol-5-phosphate and xylitol-5-phosphate dehydrogenases from strains of Lactobacillus casei (PMID 3104310).
  Xylitol 5-phosphate + NAD+ => NADH + D-Xylulose 5-phosphate + H+; pH 8.5; Km(NAD+) 0.0005 M, concentration(NAD+) 0.001 M, Km(Xylitol 5-phosphate) 0.0024 M, concentration(Xylitol 5-phosphate) 0.01 M
  NADH + D-Xylulose 5-phosphate + H+ => NAD+ + Xylitol 5-phosphate; pH 8.5; Km(NADH) 4e-05 M, Km(D-Xylulose 5-phosphate) 0.00072 M